# Glutathione S-transferase 1 (GTT1, YIR038C, UniProt P40582); also called GST-I

Organism: Saccharomyces cerevisiae S288C
EC: 2.5.1.18
Location: Endoplasmic reticulum membrane; Peripheral membrane protein
General function: Involved in protein binding
Specific function: RX + glutathione = HX + R-S-glutathione

## Pathways
Glutathione metabolism (PW002395); Glutathione metabolism (ec00480)

## Metabolites
Glutathione

## References
PMID 9169870, PMID 9792709, PMID 18407956